Curated chemical-gene interactions, Comparative Toxicogenomics Database
Organism: Homo sapiens

The compound results in decreased activity of protein:
- KCNH2 (PMID 28551711)

Interactions in context:
- the compound binds to and results in decreased activity of KCNH1 protein (PMID 17982510)

Compound: Benperidol (MeSH D001544)
